Ligand: TCS 1102
Type: synthetic organic

Targets:
1. OX1 receptor [HCRTR1] (antagonist; pKB 8.0-8.5; human; PMID 18207395, 30194937)
2. OX2 receptor [HCRTR2] (antagonist; pKB 8.8-9.7; human; PMID 18207395, 30194937)